# 1,2-bis(4-hydroxy-3-methoxyphenyl)ethylene:oxygen oxidoreductase (alpha-beta-bond-cleaving)
KEGG reaction R00043

## Equation
1,2-Bis(4-hydroxy-3-methoxyphenyl)ethylene + Oxygen <=> 2 4-Hydroxy-3-methoxy-benzaldehyde

## Compounds
  Oxygen (C00007, O2)
  4-Hydroxy-3-methoxy-benzaldehyde (C00755, C8H8O3)
  1,2-Bis(4-hydroxy-3-methoxyphenyl)ethylene (C04547, C16H16O4)

## Substrate-product pairs
  4-Hydroxy-3-methoxy-benzaldehyde / 1,2-Bis(4-hydroxy-3-methoxyphenyl)ethylene (RC00924)

## Enzymes
  lignostilbene alphabeta-dioxygenase (EC 1.13.11.43)

## Cross-references
  RHEA: 21343
